MNXR137912: chlorophyll-a magnesium-lyase (pheophytin-a-forming)

Reaction: chlorophyll a + 2 H(+) = pheophytin a + Mg(2+)
Mass and charge balanced.
EC numbers: 4.99.1.10 (magnesium dechelatase)

The same reaction in each source database:
- KEGG R08584 (chlorophyll-a magnesium-lyase (pheophytin-a-forming)): Chlorophyll a + 2 H+ <=> Pheophytin a + Magnesium cation
- ModelSEED rxn14340 (chlorophyll-a magnesium-lyase (pheophytin-a-forming); R08584; chlorophyll a demetalase): H+ + Chlorophyll a = Mg + Pheophytins
- ModelSEED rxn35377 (chlorophyll a demetalase; R_CHLADMT; chlorophyll-a magnesium-lyase (pheophytin-a-forming)): H+ + Chlorophyll a = Mg + Pheophytins
